MNXR154695: RXN-1

Reaction: PMF [side 1] + N-acetylputrescine [side 1] + O2 [side 1] + H2O [side 1] = PMF [side 2] + 4-acetamidobutanal [side 1] + NH4(+) [side 1] + H2O2 [side 1]
Mass and charge balanced. Transport between compartments.
Compounds:
- PMF (MNXM01; mnx:PMF), H, charge 1, SMILES [H+]
- N-acetylputrescine (MNXM1153; chebi:58263), C6H15N2O, charge 1, SMILES CC(=O)NCCCC[NH3+]
- O2 (MNXM735438; chebi:15379), O2, charge 0, SMILES O=O
- H2O (WATER; mnx:WATER), H2O, charge 0, SMILES [H]O[H]
- 4-acetamidobutanal (MNXM1527; chebi:7386), C6H11NO2, charge 0, SMILES CC(=O)NCCCC=O
- NH4(+) (MNXM729302; chebi:28938), H4N, charge 1, SMILES [H][N+]([H])([H])[H]
- H2O2 (MNXM732620; chebi:16240), H2O2, charge 0, SMILES [H]OO[H]

The same reaction in each source database:
- BiGG APRTO2_1 (RXN-1): H+ [cytosol] + H2O H2O [cytosol] + O2 O2 [cytosol] + N Acetylputrescine C6H15N2O [cytosol] = Hydrogen peroxide [cytosol] + Ammonium [cytosol] + H+ [periplasm] + N4 Acetylaminobutanal C6H11NO2 [cytosol]
